A lipid-related gene of Mus musculus (LIPID MAPS Proteome Database).

EC Number: 3.1.1.5
Catalytic Activity: 2-lysophosphatidylcholine + H(2)O = glycerophosphocholine + a carboxylate.
Enzyme Regulation: Inhibited by E-6-bromomethylene-3-1- naphthalenyl-2H-tetrahydropyran-2-one (BEL). {ECO:0000250}.
Function: Calcium-independent phospholipase A2, which catalyzes the hydrolysis of the sn-2 position of glycerophospholipids, PtdSer and to a lower extent PtdCho. Cleaves membrane phospholipids (By similarity). {ECO:0000250}.
Similarity: Contains 1 patatin domain. {ECO:0000305}.
Subcellular Location: Endoplasmic reticulum membrane {ECO:0000250}; Single-pass membrane protein {ECO:0000250}. Golgi apparatus membrane {ECO:0000250}; Single-pass membrane protein {ECO:0000250}. Cytoplasm, perinuclear region {ECO:0000250}.
Reactome pathways: Acyl chain remodelling of PC; Acyl chain remodelling of PE; Glycerophospholipid biosynthesis
GO function: calcium-independent phospholipase A2 activity (ISS); lysophospholipase activity (IEA)
GO process: arachidonic acid metabolic process (IEA); arachidonic acid secretion (IEA); cell death (IEA); fatty acid metabolic process (ISS); linoleic acid metabolic process (IEA); phosphatidylcholine catabolic process (IEA); phosphatidylethanolamine catabolic process (IEA); prostaglandin biosynthetic process (IEA)
GO component: endoplasmic reticulum (IEA); Golgi apparatus (IEA); integral component of membrane (IEA); intracellular (ISS); peroxisomal membrane (ISS)
Domains: Acyl transferase/acyl hydrolase/lysophospholipase; Patatin/Phospholipase A2-related

The entry described above is Pnpla8, patatin-like phospholipase domain containing 8 (Mus musculus).